Pathway figure: OVARIAN CANCER: MAKING ITS OWN RULES—AGAIN
Paper: OVARIAN CANCER: MAKING ITS OWN RULES—AGAIN. Elise C. Kohn, et al. Cancer. ;119(3):474-476. PMC3553273, Figure 2
Automatic matches of the figure's words to Homo sapiens gene names (unchecked): BRAF, SRC, MAPK1, MAPK3, RAF1, ARAF, MAP2K1, MAP2K2, KRAS

Caption: Receptor tyrosine kinases (RTK) signal through Srchomology-2 domains to Src. It in turn activates the pathway to KRAS, RAF, to ultimately activate the mitogen-activated kinase, MAPK, pathway via MEK to ERK. An activating mutation in KRAS (shown in red), such as the codon 12 and 13 mutations described in low grade serous ovarian cancer, can drive downstream activation of the MAPK pathway without upstream the otherwise needed upstream stimulation by RTK. Similarly, an activating mutation in BRAF (shown in green), such as V600E
